Type: synthetic organic

Targets:
1. inhibitor of nuclear factor kappa B kinase subunit epsilon [IKBKE] (inhibitor, inhibition; pIC50 7.5; human; PMID 23099093)
2. microtubule affinity regulating kinase 3 [MARK3] (inhibitor, inhibition; pIC50 7.9; human; PMID 23099093)
3. mitogen-activated protein kinase kinase kinase 7 [MAP3K7] (inhibitor, inhibition; pIC50 7.9; human; PMID 23099093)
4. TANK binding kinase 1 [TBK1] (inhibitor, inhibition; pIC50 8.2; human; PMID 23099093)

Ligand: compound 17d [PMID: 23099093]